Regulator: TRMT112
Type: protein
Organism: Homo sapiens
Identifier: Q9UI30
Protein name: Multifunctional methyltransferase subunit TRM112-like protein

Targets:
1. TRMT112 is a component of ALKBH8-TRM112 methyltransferase complex (complex). PMID 34948388
2. TRMT112 is a component of BUD23-TRM112 methyltransferase complex (complex). PMID 34948388
3. TRMT112 is a component of METTL5-TRM112 methyltransferase complex (complex). PMID 31328227
4. TRMT112 is a component of N6AMT1-TRM112 methyltransferase complex (complex). PMID 34948388
5. TRMT112 is a component of THUMPD2-TRM112 methyltransferase complex (complex). PMID 34948388
6. TRMT112 is a component of THUMPD3-TRM112 methyltransferase complex (complex). PMID 34948388
7. TRMT112 is a component of TRMT11-TRM112 methyltransferase complex (complex). PMID 34948388